# Joubert syndrome
Organism: Homo sapiens
Source: UniProt keyword, keyword

Members (40):
AHI1, ANKS6, ARL13B, ARL3, ARMC9, B9D1, B9D2, CC2D2A, CEP104, CEP120, CEP290, CEP41, CPLANE1, CSPP1, FAM149B1, IFT74, INPP5E, KATNIP, KIAA0586, KIAA0753, KIF7, MKS1, NPHP1, OFD1, PDE6D, PIBF1, RPGRIP1L, SUFU, TCTN1, TCTN2, TCTN3, TMEM138, TMEM216, TMEM218, TMEM231, TMEM237, TMEM67, TOGARAM1, TTC21B, ZNF423